Organism: Nitratidesulfovibrio vulgaris (strain ATCC 29579 / DSM 644 / CCUG 34227 / NCIMB 8303 / VKM B-1760 / Hildenborough) (Desulfovibrio vulgaris)

Sub-pathway: AMP from IMP
Step 1 of 2: Adenylosuccinate synthetase, gene purA (DVU_3204), UniProt Q725K9, EC 6.3.4.4
  IMP + L-aspartate + GTP = N(6)-(1,2-dicarboxyethyl)-AMP + GDP + phosphate + 2 H(+) [RHEA:15753]
  Cofactors: Mg(2+)
  Location: Cytoplasm
  Function: Plays an important role in the de novo pathway of purine nucleotide biosynthesis. Catalyzes the first committed step in the biosynthesis of AMP from IMP.
  Evidence for the pathway: by sequence model

Pathway: AMP biosynthesis via de novo pathway (purine metabolism) in Nitratidesulfovibrio vulgaris (strain ATCC 29579 / DSM 644 / CCUG 34227 / NCIMB 8303 / VKM B-1760 / Hildenborough) (Desulfovibrio vulgaris).
